Reaction: streptidine 6-phosphate + L-ornithine = 1D-3-amino-1-guanidino-1,3-dideoxy-scyllo-inositol 6-phosphate + L-arginine
Mass and charge balanced.
Compounds:
- streptidine 6-phosphate (MNXM3093; chebi:60106), C8H19N6O7P, charge 0, SMILES NC(=[NH2+])N[C@@H]1[C@@H](O)[C@H](O)[C@@H](OP(=O)([O-])[O-])[C@H](NC(N)=[NH2+])[C@H]1O
- L-ornithine (MNXM741175; chebi:46911), C5H13N2O2, charge 1, SMILES [NH3+]CCC[C@H]([NH3+])C(=O)[O-]
- 1D-3-amino-1-guanidino-1,3-dideoxy-scyllo-inositol 6-phosphate (MNXM5430; chebi:28399), C7H17N4O7P, charge 0, SMILES N=C(N)N[C@@H]1[C@@H](O)[C@H](N)[C@@H](O)[C@H](O)[C@H]1OP(=O)(O)O
- L-arginine (MNXM739527; chebi:32682), C6H15N4O2, charge 1, SMILES NC(=[NH2+])NCCC[C@H]([NH3+])C(=O)[O-]

The same reaction in each source database:
- KEGG: N1-Amidinostreptamine 6-phosphate + L-Arginine <=> Streptidine 6-phosphate + L-Ornithine
- MetaCyc: N1-amidinostreptamine 6-phosphate + L-arginine => streptidine 6-phosphate + L-ornithine
- ModelSEED: L-Arginine + N1-Amidinostreptamine 6-phosphate = Ornithine + H+ + Streptidine 6-phosphate
- ModelSEED: L-Arginine + 1D-1-Guanidino-3-amino-1,3-dideoxy-scyllo-inositol 6-phosphate = Ornithine + Streptidine 6-phosphate

Names: N1-amidinostreptamine 6-phosphate aminotransferase; R05547

Source identifiers: KEGG R05547, MetaCyc RXN-11099, ModelSEED rxn03836, ModelSEED rxn39506
MetaNetX MNXR109674
